RALA (Homo sapiens): relations recorded in NCI Pathway Interaction Database
These relations were computed from reaction records, so a cited paper may support only one of the underlying steps.

RALA controls phosphorylation of MAPK10 [PMID 8878481, 9362518, 10318845, 10748139, 11279271, 11389443 and 19 more]; MAPK8 [PMID 8878481, 9362518, 10318845, 10748139, 11279271, 11389443 and 19 more]; MAPK9 [PMID 8878481, 9362518, 10318845, 10748139, 11279271, 11389443 and 19 more].